Complex Alcohol Metabolism in Saccharomyces cerevisiae
Subsystem of OptFlux repository model iMH805_775, a genome-scale metabolic model of Saccharomyces cerevisiae. It holds 67 reactions.

- 3-Carboxy-2-hydroxy-4-methylpentanoate + S-Adenosyl-L-methionine ⇌ 3-isopropylmalate-methyl-ester + S-Adenosyl-L-homocysteine in the cytoplasm. 3-Isopropylmalate 3-methyltransferase, no gene assigned. PMID 15147181.
- 3-Methyl-2-oxobutanoate + H+ ⇌ 2-methylpropanal + CO2 in the cytoplasm. 3-Methyl-2-oxobutanoate decarboxylase (EC 4.1.1.1), no gene assigned. PMID 12902239.
- 2-methylpropanal + H+ + NADH ⇌ isobutyl alcohol + NAD+ in the cytoplasm. aldehyde dehydrogenase (isobutyl alcohol, NAD) (EC 1.1.1.1), no gene assigned. PMID 12702265.
- H2O + isobutyl acetate ⇌ Acetate + H+ + isobutyl alcohol in the cytoplasm. Isobutyl acetate-hydrolyzing esterase, no gene assigned. PMID 10855721.
- H2O + isoamyl acetate ⇌ Acetate + H+ + Isoamyl alcohol in the cytoplasm. Isoamyl acetate-hydrolyzing esterase, no gene assigned. PMID 10855721.
- Acetic ester + H2O ⇌ Acetate + Ethanol + H+ in the cytoplasm. Ethyl acetate-hydrolyzing esterase, no gene assigned. PMID 10855721.
- Acetyl-CoA + Ethanol ⇌ Acetic ester + CoA in the cytoplasm. Alcohol Acetyltransferase (ethanol) (EC 2.3.1.84), no gene assigned. PMID 12957907.
- Acetyl-CoA + Ethanol ⇌ Acetic ester + CoA in the cytoplasm. Alcohol Acetyltransferase (ethanol) (EC 2.3.1.84), no gene assigned. PMID 12957907.
- 3-Methylbutanal + H+ + NADH ⇌ Isoamyl alcohol + NAD+ in the cytoplasm. aldehyde dehydrogenase (isoamyl alcohol, NAD) (EC 1.1.1.1), no gene assigned. PMID 12702265.
- 3-Methylbutanal + H+ + NADPH ⇌ Isoamyl alcohol + NADP+ in the cytoplasm. aldehyde dehydrogenase (isoamyl alcohol, NADP) (EC 1.1.1.2), no gene assigned. PMID 11742541.
- Acetyl-CoA + Isoamyl alcohol ⇌ CoA + isoamyl acetate in the cytoplasm. Alcohol Acetyltransferase (isoamyl alcohol) (EC 2.3.1.84), no gene assigned. PMID 12957907.
- Acetyl-CoA + Isoamyl alcohol ⇌ CoA + isoamyl acetate in the cytoplasm. Alcohol Acetyltransferase (isoamyl alcohol) (EC 2.3.1.84), no gene assigned. PMID 12957907.
- 3-Methylbutanal + H+ + NADH ⇌ Isoamyl alcohol + NAD+ in the cytoplasm. aldehyde dehydrogenase (isoamyl alcohol, NAD) (EC 1.1.1.1), no gene assigned. PMID 12702265.
- 3-Methylbutanal + H+ + NADH ⇌ Isoamyl alcohol + NAD+ in the cytoplasm. aldehyde dehydrogenase (isoamyl alcohol, NAD) (EC 1.1.1.1), no gene assigned. PMID 12702265.
- 3-Methylbutanal + H+ + NADH ⇌ Isoamyl alcohol + NAD+ in the cytoplasm. aldehyde dehydrogenase (isoamyl alcohol, NAD) (EC 1.1.1.284), no gene assigned. PMID 12702265.
- 3-Methylbutanal + H+ + NADH ⇌ Isoamyl alcohol + NAD+ in the cytoplasm. aldehyde dehydrogenase (isoamyl alcohol, NAD) (EC 1.1.1.1), no gene assigned. PMID 12702265.
- 3-Methylbutanal + H+ + NADPH ⇌ Isoamyl alcohol + NADP+ in the cytoplasm. aldehyde dehydrogenase (isoamyl alcohol, NADP), no gene assigned. PMID 11742541.
- 2-methylpropanal + H+ + NADPH ⇌ isobutyl alcohol + NADP+ in the cytoplasm. aldehyde dehydrogenase (isobutyl alcohol, NADP) (EC 1.1.1.2), no gene assigned. PMID 11742541.
- Acetyl-CoA + isobutyl alcohol ⇌ CoA + isobutyl acetate in the cytoplasm. Alcohol Acetyltransferase (isobutyl alcohol) (EC 2.3.1.84), no gene assigned. PMID 12957907.
- Acetyl-CoA + isobutyl alcohol ⇌ CoA + isobutyl acetate in the cytoplasm. Alcohol Acetyltransferase (isobutyl alcohol) (EC 2.3.1.84), no gene assigned. PMID 12957907.
- 2-methylpropanal + H+ + NADH ⇌ isobutyl alcohol + NAD+ in the cytoplasm. aldehyde dehydrogenase (isobutyl alcohol, NAD) (EC 1.1.1.1), no gene assigned. PMID 12702265.
- 2-methylpropanal + H+ + NADH ⇌ isobutyl alcohol + NAD+ in the cytoplasm. aldehyde dehydrogenase (isobutyl alcohol, NAD) (EC 1.1.1.1), no gene assigned. PMID 12702265.
- 2-methylpropanal + H+ + NADH ⇌ isobutyl alcohol + NAD+ in the cytoplasm. aldehyde dehydrogenase (isobutyl alcohol, NAD) (EC 1.1.1.284), no gene assigned. PMID 12702265.
- 2-methylpropanal + H+ + NADH ⇌ isobutyl alcohol + NAD+ in the cytoplasm. aldehyde dehydrogenase (isobutyl alcohol, NAD) (EC 1.1.1.1), no gene assigned. PMID 12702265.
- 2-methylpropanal + H+ + NADPH ⇌ isobutyl alcohol + NADP+ in the cytoplasm. aldehyde dehydrogenase (isobutyl alcohol, NADP), no gene assigned. PMID 11742541.
- 3-Methyl-2-oxobutanoate + H+ ⇌ 2-methylpropanal + CO2 in the cytoplasm. 3-Methyl-2-oxobutanoate decarboxylase (EC 4.1.1.1), no gene assigned. PMID 12902239.
- 3-Methyl-2-oxobutanoate + H+ ⇌ 2-methylpropanal + CO2 in the cytoplasm. 3-Methyl-2-oxobutanoate decarboxylase (EC 4.1.1.1), no gene assigned. PMID 12902239.
- (S)-3-Methyl-2-oxopentanoate + H+ ⇌ 2-methylbutyraldehyde + CO2 in the cytoplasm. 3-Methyl-2-oxopentanoate decarboxylase (EC 4.1.1.1), no gene assigned. PMID 12902239.
- 2-methylbutyraldehyde + H+ + NADH ⇌ 2-methyl-1-butanol + NAD+ in the cytoplasm. aldehyde dehydrogenase (2-methylbutanol, NAD) (EC 1.1.1.1), no gene assigned. PMID 12702265.
- 2-methylbutyraldehyde + H+ + NADPH ⇌ 2-methyl-1-butanol + NADP+ in the cytoplasm. aldehyde dehydrogenase (2-methylbutanol, NADP) (EC 1.1.1.2), no gene assigned. PMID 12210903.
- 2-methyl-1-butanol + Acetyl-CoA ⇌ 2-methylbutyl acetate + CoA in the cytoplasm. Alcohol Acetyltransferase (2-methylbutanol) (EC 2.3.1.84), no gene assigned. PMID 12957907.
- 2-methyl-1-butanol + Acetyl-CoA ⇌ 2-methylbutyl acetate + CoA in the cytoplasm. Alcohol Acetyltransferase (2-methylbutanol) (EC 2.3.1.84), no gene assigned. PMID 12957907.
- 2-methylbutyraldehyde + H+ + NADH ⇌ 2-methyl-1-butanol + NAD+ in the cytoplasm. aldehyde dehydrogenase (2-methylbutanol, NAD) (EC 1.1.1.1), no gene assigned. PMID 12702265.
- 2-methylbutyraldehyde + H+ + NADH ⇌ 2-methyl-1-butanol + NAD+ in the cytoplasm. aldehyde dehydrogenase (2-methylbutanol, NAD) (EC 1.1.1.1), no gene assigned. PMID 12702265.
- 2-methylbutyraldehyde + H+ + NADH ⇌ 2-methyl-1-butanol + NAD+ in the cytoplasm. aldehyde dehydrogenase (2-methylbutanol, NAD) (EC 1.1.1.284), no gene assigned. PMID 12702265.
- 2-methylbutyraldehyde + H+ + NADH ⇌ 2-methyl-1-butanol + NAD+ in the cytoplasm. aldehyde dehydrogenase (2-methylbutanol, NAD) (EC 1.1.1.1), no gene assigned. PMID 12702265.
- 2-methylbutyraldehyde + H+ + NADPH ⇌ 2-methyl-1-butanol + NADP+ in the cytoplasm. aldehyde dehydrogenase (2-methylbutanol, NADP), no gene assigned. PMID 12210903.
- 2-methylbutyraldehyde + H+ + NADPH ⇌ 2-methyl-1-butanol + NADP+ in the cytoplasm. aldehyde dehydrogenase (2-methylbutanol, NADP), no gene assigned. PMID 12210903.
- (S)-3-Methyl-2-oxopentanoate + H+ ⇌ 2-methylbutyraldehyde + CO2 in the cytoplasm. 3-Methyl-2-oxopentanoate decarboxylase (EC 4.1.1.1), no gene assigned. PMID 12902239.
- (S)-3-Methyl-2-oxopentanoate + H+ ⇌ 2-methylbutyraldehyde + CO2 in the cytoplasm. 3-Methyl-2-oxopentanoate decarboxylase (EC 4.1.1.1), no gene assigned. PMID 12902239.
- (S)-3-Methyl-2-oxopentanoate + H+ ⇌ 2-methylbutyraldehyde + CO2 in the cytoplasm. 3-Methyl-2-oxopentanoate decarboxylase, no gene assigned. PMID 12902239.
- (S)-3-Methyl-2-oxopentanoate + H+ ⇌ 2-methylbutyraldehyde + CO2 in the cytoplasm. 3-Methyl-2-oxopentanoate decarboxylase, no gene assigned. PMID 12902239.
- 4-Methyl-2-oxopentanoate + H+ ⇌ 3-Methylbutanal + CO2 in the cytoplasm. 4-Methyl-2-oxopentanoate decarboxylase, no gene assigned. PMID 12902239.
- 4-Methyl-2-oxopentanoate + H+ ⇌ 3-Methylbutanal + CO2 in the cytoplasm. 4-Methyl-2-oxopentanoate decarboxylase, no gene assigned. PMID 12902239.
- 2-methylbutyraldehyde + H+ + NADH ⇌ 2-methyl-1-butanol + NAD+ in the mitochondrion. aldehyde dehydrogenase (2-methylbutanol, NAD), mitochondrial (EC 1.1.1.1), no gene assigned. PMID 12499363.
- 2-methylpropanal + H+ + NADH ⇌ isobutyl alcohol + NAD+ in the mitochondrion. aldehyde dehydrogenase (isobutyl alcohol, NAD), mitochondrial (EC 1.1.1.1), no gene assigned. PMID 12499363.
- 3-Methylbutanal + H+ + NADH ⇌ Isoamyl alcohol + NAD+ in the mitochondrion. aldehyde dehydrogenase (isoamyl alcohol, NAD), mitochondrial (EC 1.1.1.1), no gene assigned. PMID 12499363.
- H+ + NADH + Phenylacetaldehyde ⇌ 2-phenylethanol + NAD+ in the mitochondrion. aldehyde dehydrogenase (2-phenylethanol, NAD), mitochondrial (EC 1.1.1.1), no gene assigned. PMID 12499363.
- H+ + Indole-3-acetaldehyde + NADH ⇌ Indole-3-ethanol + NAD+ in the cytoplasm. aldehyde dehydrogenase (tryptophol, NAD) (EC 1.1.1.1), no gene assigned. PMID 12702265.
- H+ + Indole-3-acetaldehyde + NADH ⇌ Indole-3-ethanol + NAD+ in the cytoplasm. aldehyde dehydrogenase (tryptophol, NAD) (EC 1.1.1.1), no gene assigned. PMID 12702265.
- H+ + Indole-3-acetaldehyde + NADH ⇌ Indole-3-ethanol + NAD+ in the cytoplasm. aldehyde dehydrogenase (tryptophol, NAD) (EC 1.1.1.1), no gene assigned. PMID 12702265.
- H+ + Indole-3-acetaldehyde + NADH ⇌ Indole-3-ethanol + NAD+ in the cytoplasm. aldehyde dehydrogenase (tryptophol, NAD) (EC 1.1.1.284), no gene assigned. PMID 12702265.
- H+ + Indole-3-acetaldehyde + NADH ⇌ Indole-3-ethanol + NAD+ in the cytoplasm. aldehyde dehydrogenase (tryptophol, NAD) (EC 1.1.1.1), no gene assigned. PMID 12702265.
- H+ + Indole-3-acetaldehyde + NADH ⇌ Indole-3-ethanol + NAD+ in the mitochondrion. aldehyde dehydrogenase (tryptophol, NAD), mitochondrial (EC 1.1.1.1), no gene assigned. PMID 12499363.
- H+ + Phenylpyruvate ⇌ CO2 + Phenylacetaldehyde in the cytoplasm. Phenylpyruvate decarboxylase (EC 4.1.1.1), no gene assigned. PMID 12902239.
- H+ + NADH + Phenylacetaldehyde ⇌ 2-phenylethanol + NAD+ in the cytoplasm. aldehyde dehydrogenase (2-phenylethanol, NAD) (EC 1.1.1.1), no gene assigned. PMID 12702265.
- H+ + NADPH + Phenylacetaldehyde ⇌ 2-phenylethanol + NADP+ in the cytoplasm. aldehyde dehydrogenase (2-phenylethanol, NADP) (EC 1.1.1.2), no gene assigned. PMID 11742541.
- 2-phenylethanol + Acetyl-CoA ⇌ CoA + Phenethyl acetate in the cytoplasm. Alcohol Acetyltransferase (Phenylethanol alcohol) (EC 2.3.1.84), no gene assigned. PMID 12957907.
- 2-phenylethanol + Acetyl-CoA ⇌ CoA + Phenethyl acetate in the cytoplasm. Alcohol Acetyltransferase (Phenylethanol alcohol) (EC 2.3.1.84), no gene assigned. PMID 12957907.
- H+ + NADH + Phenylacetaldehyde ⇌ 2-phenylethanol + NAD+ in the cytoplasm. aldehyde dehydrogenase (2-phenylethanol, NAD) (EC 1.1.1.1), no gene assigned. PMID 12702265.
- H+ + NADH + Phenylacetaldehyde ⇌ 2-phenylethanol + NAD+ in the cytoplasm. aldehyde dehydrogenase (2-phenylethanol, NAD) (EC 1.1.1.1), no gene assigned. PMID 12702265.
- H+ + NADH + Phenylacetaldehyde ⇌ 2-phenylethanol + NAD+ in the cytoplasm. aldehyde dehydrogenase (2-phenylethanol, NAD) (EC 1.1.1.284), no gene assigned. PMID 12702265.
- H+ + NADH + Phenylacetaldehyde ⇌ 2-phenylethanol + NAD+ in the cytoplasm. aldehyde dehydrogenase (2-phenylethanol, NAD) (EC 1.1.1.1), no gene assigned. PMID 12702265.
- H+ + NADPH + Phenylacetaldehyde ⇌ 2-phenylethanol + NADP+ in the cytoplasm. aldehyde dehydrogenase (2-phenylethanol, NADP), no gene assigned. PMID 11742541.
- H+ + Phenylpyruvate ⇌ CO2 + Phenylacetaldehyde in the cytoplasm. Phenylpyruvate decarboxylase (EC 4.1.1.1), no gene assigned. PMID 12902239.
- H+ + Phenylpyruvate ⇌ CO2 + Phenylacetaldehyde in the cytoplasm. Phenylpyruvate decarboxylase (EC 4.1.1.1), no gene assigned. PMID 12902239.
- H+ + Phenylpyruvate ⇌ CO2 + Phenylacetaldehyde in the cytoplasm. Phenylpyruvate decarboxylase, no gene assigned. PMID 12902239.